Organism: Homo sapiens

Complexes listed under this subunit:
1. [this subunit] x2 [PDB; PDB:9jdj, PDB:9jdl]

Subunit: SLC6A6